Reaction: NADH + H(+) + O2 + 1,1,1-trichloroethane = 2,2,2-trichloroethanol + NAD(+) + H2O
Mass and charge balanced.
Compounds:
- NADH (MNXM10; chebi:57945), C21H27N7O14P2, charge -2, SMILES NC(=O)C1=CN([C@@H]2O[C@H](COP(=O)([O-])OP(=O)([O-])OC[C@H]3O[C@@H](N4C=NC5=C4N=CN=C5N)[C@H](O)[C@@H]3O)[C@@H](O)[C@H]2O)C=CC1
- H(+) (MNXM1; mnx:PROTON), H, charge 1, SMILES [H+]
- O2 (MNXM735438; chebi:15379), O2, charge 0, SMILES O=O
- 1,1,1-trichloroethane (MNXM9519; chebi:36015), C2H3Cl3, charge 0, SMILES CC(Cl)(Cl)Cl
- 2,2,2-trichloroethanol (MNXM3152; chebi:28094), C2H3Cl3O, charge 0, SMILES OCC(Cl)(Cl)Cl
- NAD(+) (MNXM8; chebi:57540), C21H26N7O14P2, charge -1, SMILES NC(=O)C1=CC=C[N+]([C@@H]2O[C@H](COP(=O)([O-])OP(=O)([O-])OC[C@H]3O[C@@H](N4C=NC5=C4N=CN=C5N)[C@H](O)[C@@H]3O)[C@@H](O)[C@H]2O)=C1
- H2O (WATER; mnx:WATER), H2O, charge 0, SMILES [H]O[H]

The same reaction in each source database:
- KEGG: 1,1,1-Trichloroethane + NADH + H+ + Oxygen <=> Trichloroethanol + NAD+ + H2O
- ModelSEED: NADH + O2 + H+ + 1,1,1-Trichloroethane = H2O + NAD + Trichloroethanol

Names: R09148; methane monooxygenase (soluble)
EC numbers: 1.14.13.-; 1.14.13.25 (methane monooxygenase (soluble))
Source identifiers: KEGG R09148, ModelSEED rxn16010
MetaNetX MNXR112585
